Caption: Scheme showing pathway and utilizing Escherichia coli indigenous UDP-glucose by Bacillus glycosyltransferase for modification of selected anthraquinones into respective glucosides.
Paper: Microbial Synthesis of Non-Natural Anthraquinone Glucosides Displaying Superior Antiproliferative Properties. Trang Thi Huyen Nguyen, et al. Molecules. 2018 Sep;23(9):2171. PMC6225150, F1
Pathway figure: Scheme showing pathway and utilizing Escherichia coli indigenous UDP-glucose by Bacillus glycosyltransferase for modification of selected anthraquinones into respective glucosides
